# CREG2
Organism: Homo sapiens
Identifier: Q8IUH2
Protein name: Protein CREG2

Regulation collected from pathway and interaction resources:
AR (Androgen receptor) regulates transcription of CREG2 [HTRIdb; PMID 20610535]

Intercellular roles and location: ecm, intracellular, secreted